DOG1 (SGD:S000001086)
GO-CAM causal activity model. Organism: Saccharomyces cerevisiae S288C.

Annotated activities:
- DOG1 has 2-deoxyglucose-6-phosphatase activity [direct assay: PMID 8553694]
- DOG1 acts in glucose metabolic process [direct assay: PMID 8553694]
Other statements:
- DOG1 has no recorded location [no data found: GO_REF:0000015]